Reaction: L-Leucine + 2-Oxoglutarate <-> L-Glutamate + 4-Methyl-2-oxopentanoate (SABIO-RK)

Arabidopsis thaliana: branched-chain-amino-acid transaminase (EC 2.6.1.42), BCAT4 (Q9LE06). Source: Cloning and functional characterization of Arabidopsis thaliana D-amino acid aminotransferase--D-aspartate behavior during germination (PMID 18318836).
  2-Oxoglutarate + L-Leucine => L-Glutamate + 4-Methyl-2-oxopentanoate; cofactor Pyridoxal phosphate; rate law Michaelis-Menten; recombinant; pH 8, 37 °C; concentration(Pyridoxal phosphate) 5e-05 M, concentration(2-Oxoglutarate) 0.005 M, Km(L-Leucine) 0.00161 M
Arabidopsis thaliana: branched-chain-amino-acid transaminase (EC 2.6.1.42), BCAT3 (Q9M401). Source: Arabidopsis branched-chain aminotransferase 3 functions in both amino acid and glucosinolate biosynthesis (PMID 18162591).
  4-Methyl-2-oxopentanoate + L-Glutamate => L-Leucine + 2-Oxoglutarate; cofactor Pyridoxal phosphate; rate law Michaelis-Menten; recombinant; pH 8.3, 33 °C; concentration(Pyridoxal phosphate) 0.0001 M, concentration(L-Glutamate) 0.3 M, Vmax 0.000457 ± 3.477e-05 mol s^-1 g^-1, concentration(4-Methyl-2-oxopentanoate) 0 to 0.002 M, Km(4-Methyl-2-oxopentanoate) 0.0001406 ± 4.094e-05 M
Arabidopsis thaliana: branched-chain-amino-acid transaminase (EC 2.6.1.42), BCAT2 (Q9M439). Source: Cloning and functional characterization of Arabidopsis thaliana D-amino acid aminotransferase--D-aspartate behavior during germination (PMID 18318836).
  2-Oxoglutarate + L-Leucine => L-Glutamate + 4-Methyl-2-oxopentanoate; cofactor Pyridoxal phosphate; rate law Michaelis-Menten; recombinant; pH 8, 37 °C; concentration(2-Oxoglutarate) 0.005 M, Km(L-Leucine) 0.00071 M, concentration(Pyridoxal phosphate) 5e-05 M
Arabidopsis thaliana: methionine transaminase (EC 2.6.1.88), BCAT4 (Q9LE06). Source: Branched-chain aminotransferase4 is part of the chain elongation pathway in the biosynthesis of methionine-derived glucosinolates in Arabidopsis (PMID 17056707).
  2-Oxoglutarate + L-Leucine => L-Glutamate + 4-Methyl-2-oxopentanoate; tissue phloem; cofactor Pyridoxal phosphate; rate law Michaelis-Menten; recombinant; pH 8.3, 33 °C; concentration(Pyridoxal phosphate) 0.0001 M, Km(L-Leucine) 0.004859 ± 0.0004114 M, concentration(2-Oxoglutarate) 0.12 M, concentration(L-Leucine) 0 to 0.016 M, Vmax 1.791e-06 ± 6.583e-08 mol s^-1 g^-1
Bacillus anthracis: branched-chain-amino-acid transaminase (EC 2.6.1.42), ilvE1 (Q81JD6). Source: Methionine regeneration and aminotransferases in Bacillus subtilis, Bacillus cereus, and Bacillus anthracis (PMID 12670965).
  2-Oxoglutarate + L-Leucine => 4-Methyl-2-oxopentanoate + L-Glutamate; cofactor Pyridoxal phosphate; recombinant; pH 7.4, 37 °C; concentration(Pyridoxal phosphate) 5e-05 M, Km(L-Leucine) 0.00041 ± 6e-05 M, concentration(2-Oxoglutarate) 0.01 M, Vmax 4.167e-06 ± 1.667e-07 mol s^-1 g^-1, concentration(L-Leucine) 0.0001 to 0.01 M
  2-Oxoglutarate + L-Leucine => L-Glutamate + 4-Methyl-2-oxopentanoate; cofactor Pyridoxal phosphate; recombinant; pH 7.4, 37 °C; Vmax 2.167e-06 ± 1.667e-07 mol s^-1 g^-1, concentration(Pyridoxal phosphate) 5e-05 M, Km(2-Oxoglutarate) 0.00083 ± 0.00022 M, concentration(L-Leucine) 0.01 M, concentration(2-Oxoglutarate) 0.0001 to 0.01 M
Bacillus brevis: aspartate transaminase (EC 2.6.1.1). Source: Purification and properties of the aromatic amino acid aminotransferase from gramicidin S-producing Bacillus brevis (PMID 2440856).
  L-Leucine + 2-Oxoglutarate => L-Glutamate + 4-Methyl-2-oxopentanoate; pH 8; concentration(2-Oxoglutarate) 0.05 M, Km(L-Leucine) 0.00074 M
Bacillus brevis: branched-chain-amino-acid transaminase (EC 2.6.1.42). Source: Purification and properties of the aromatic amino acid aminotransferase from gramicidin S-producing Bacillus brevis (PMID 2440856).
  2-Oxoglutarate + L-Leucine => 4-Methyl-2-oxopentanoate + L-Glutamate; pH 8; concentration(2-Oxoglutarate) 0.05 M, Km(L-Leucine) 0.00019 M
Bacillus brevis: aromatic-amino-acid transaminase (EC 2.6.1.57). Source: Purification and properties of the aromatic amino acid aminotransferase from gramicidin S-producing Bacillus brevis (PMID 2440856).
  2-Oxoglutarate + L-Leucine => 4-Methyl-2-oxopentanoate + L-Glutamate; pH 8; Km(L-Leucine) 0.0071 M, concentration(2-Oxoglutarate) 0.05 M
Bacillus cereus: branched-chain-amino-acid transaminase (EC 2.6.1.42), ilvE (Q84CY6). Source: Methionine regeneration and aminotransferases in Bacillus subtilis, Bacillus cereus, and Bacillus anthracis (PMID 12670965).
  2-Oxoglutarate + L-Leucine => L-Glutamate + 4-Methyl-2-oxopentanoate; cofactor Pyridoxal phosphate; recombinant; pH 7.4, 37 °C; Km(L-Leucine) 0.00048 ± 0.00029 M, concentration(Pyridoxal phosphate) 5e-05 M, Vmax 9e-06 ± 1.167e-06 mol s^-1 g^-1, concentration(L-Leucine) 0.0001 to 0.01 M, concentration(2-Oxoglutarate) 0.01 M
  2-Oxoglutarate + L-Leucine => L-Glutamate + 4-Methyl-2-oxopentanoate; cofactor Pyridoxal phosphate; recombinant; pH 7.4, 37 °C; concentration(2-Oxoglutarate) 0.0001 to 0.01 M, concentration(L-Leucine) 0.01 M, Km(2-Oxoglutarate) 0.00434 ± 0.00121 M, concentration(Pyridoxal phosphate) 5e-05 M, Vmax 1.333e-05 ± 1.667e-06 mol s^-1 g^-1
Bacillus subtilis: branched-chain-amino-acid transaminase (EC 2.6.1.42), ilvE (O31461). Source: Methionine regeneration and aminotransferases in Bacillus subtilis, Bacillus cereus, and Bacillus anthracis (PMID 12670965).
  2-Oxoglutarate + L-Leucine => 4-Methyl-2-oxopentanoate + L-Glutamate; cofactor Pyridoxal phosphate; recombinant; pH 7.4, 37 °C; concentration(2-Oxoglutarate) 0.01 M, Vmax 0.000243 ± 2e-06 mol s^-1 g^-1, concentration(L-Leucine) 0.0001 to 0.01 M, Km(L-Leucine) 0.00399 ± 0.00075 M, concentration(Pyridoxal phosphate) 5e-05 M
Bacillus subtilis: branched-chain-amino-acid transaminase (EC 2.6.1.42), ilvK (P39576). Source: Methionine regeneration and aminotransferases in Bacillus subtilis, Bacillus cereus, and Bacillus anthracis (PMID 12670965).
  L-Leucine + 2-Oxoglutarate => 4-Methyl-2-oxopentanoate + L-Glutamate; cofactor Pyridoxal phosphate; recombinant; pH 7.4, 37 °C; Km(L-Leucine) 0.00304 ± 0.00033 M, concentration(L-Leucine) 0.0001 to 0.01 M, concentration(Pyridoxal phosphate) 5e-05 M, concentration(2-Oxoglutarate) 0.01 M, Vmax 1.667e-06 ± 3.333e-07 mol s^-1 g^-1
Homo sapiens: branched-chain-amino-acid transaminase (EC 2.6.1.42). Source: The valine catabolic pathway in human liver: effect of cirrhosis on enzyme activities (PMID 8938168).
  4-Methyl-2-oxopentanoate + L-Glutamate => L-Leucine + 2-Oxoglutarate; tissue liver
Homo sapiens: branched-chain-amino-acid transaminase (EC 2.6.1.42), BCAT2 (O15382). Source: Human mitochondrial and cytosolic branched-chain aminotransferases are cysteine S-conjugate beta-lyases, but turnover leads to inactivation (PMID 12504794).
  L-Leucine + 2-Oxoglutarate => 4-Methyl-2-oxopentanoate + L-Glutamate
Homo sapiens: branched-chain-amino-acid transaminase (EC 2.6.1.42), BCAT1 (P54687). Source: Human mitochondrial and cytosolic branched-chain aminotransferases are cysteine S-conjugate beta-lyases, but turnover leads to inactivation (PMID 12504794).
  2-Oxoglutarate + L-Leucine => 4-Methyl-2-oxopentanoate + L-Glutamate
Homo sapiens: branched-chain-amino-acid transaminase (EC 2.6.1.42), BCAT1 (P54687). Source: Role of branched-chain aminotransferase isoenzymes and gabapentin in neurotransmitter metabolism (PMID 9681479).
  2-Oxoglutarate + L-Leucine => L-Glutamate + 4-Methyl-2-oxopentanoate; inhibited by Gabapentin; rate law Competitive inhibition; recombinant; pH 7, 37 °C; concentration(2-Oxoglutarate) 0.0004 M, Ki(Gabapentin) 0.00075 ± 0.00027 M, Km(L-Leucine) 0.00041 ± 0.00014 M
Methanococcus aeolicus: branched-chain-amino-acid transaminase (EC 2.6.1.42), ilvE (A6UWA0). Source: Characterization of amino acid aminotransferases of Methanococcus aeolicus (PMID 1729242).
  2-Oxoglutarate + L-Leucine => 4-Methyl-2-oxopentanoate + L-Glutamate; pH 7.5, 37 °C; concentration(L-Leucine) 0.0002 to 0.005 M, Km(L-Leucine) 0.0011 M, Vmax 2.5e-05 katal g^-1, concentration(2-Oxoglutarate) 0.0005 to 0.005 M
  2-Oxoglutarate + L-Leucine => 4-Methyl-2-oxopentanoate + L-Glutamate; pH 7.5, 37 °C; concentration(L-Leucine) 0.002 to 0.01 M, concentration(2-Oxoglutarate) 0.0001 to 0.001 M, Km(2-Oxoglutarate) 0.0006 M, Vmax 4.833e-05 katal g^-1
Rattus norvegicus: branched-chain-amino-acid transaminase (EC 2.6.1.42).
  L-Leucine + 2-Oxoglutarate => L-Glutamate + 4-Methyl-2-oxopentanoate; rate law Michaelis-Menten; pH 8.2, 37 °C; Vmax 2.288e-06 mol s^-1 g^-1, Km(L-Leucine) 0.00149 M
  L-Leucine + 2-Oxoglutarate => 4-Methyl-2-oxopentanoate + L-Glutamate; rate law Michaelis-Menten; pH 8.2, 37 °C; Km(2-Oxoglutarate) 0.0002 M, Vmax 2.288e-06 mol s^-1 g^-1
  2-Oxoglutarate + L-Leucine => L-Glutamate + 4-Methyl-2-oxopentanoate; rate law Ping Pong Bi Bi; pH 7.8, 37 °C; Km(L-Leucine) 0.00097 ± 0.0001 M, Vmax 0.0006233 ± 2.167e-05 mol s^-1 g^-1, concentration(1,4-Dithiothreitol) 0.005 M, concentration(Pyridoxal phosphate) 5e-05 M, Km(2-Oxoglutarate) 0.00056 ± 4e-05 M
Rattus norvegicus: branched-chain-amino-acid transaminase (EC 2.6.1.42), Bcat1 (P54690). Source: Branched chain aminotransferase isoenzymes. Purification and characterization of the rat brain isoenzyme (PMID 8381418).
  2-Oxoglutarate + L-Leucine => L-Glutamate + 4-Methyl-2-oxopentanoate; tissue brain; activated by 1,4-Dithiothreitol; cofactor Pyridoxal phosphate; rate law Ping Pong Bi Bi; pH 7.8, 37 °C; Km(2-Oxoglutarate) 0.00058 ± 4e-05 M, concentration(1,4-Dithiothreitol) 0.005 M, concentration(Pyridoxal phosphate) 5e-05 M, Vmax 0.0008283 ± 2.5e-05 mol s^-1 g^-1, Km(L-Leucine) 0.00125 ± 8e-05 M
Rattus norvegicus: branched-chain-amino-acid transaminase (EC 2.6.1.42), Bcat1 (P54690). Source: Role of branched-chain aminotransferase isoenzymes and gabapentin in neurotransmitter metabolism (PMID 9681479).
  2-Oxoglutarate + L-Leucine => L-Glutamate + 4-Methyl-2-oxopentanoate; tissue brain; inhibited by Gabapentin; rate law Competitive inhibition; pH 7, 37 °C; Km(L-Leucine) 0.00074 ± 0.00012 M, Ki(Gabapentin) 0.00076 ± 0.00013 M, concentration(2-Oxoglutarate) 0.0004 M
Thermus thermophilus: 2-aminoadipate transaminase (EC 2.6.1.39), lysN (Q72LL6). Source: Dual roles of a conserved pair, Arg23 and Ser20, in recognition of multiple substrates in alpha-aminoadipate aminotransferase from Thermus thermophilus (PMID 19632206).
  L-Leucine + 2-Oxoglutarate => 4-Methyl-2-oxopentanoate + L-Glutamate; cofactor Pyridoxal phosphate; recombinant; 45 °C; Km(2-Oxoglutarate) 0.00027 ± 2e-05 M, Km(L-Leucine) 0.00095 ± 8e-05 M, concentration(Pyridoxal phosphate) 0.00015 M, concentration(L-Leucine) 0.0001 to 0.01 M, kcat 5.1 ± 0.2 s^-1, kcat/Km(L-Leucine) 5400 ± 500 M^-1 s^-1, kcat/Km(2-Oxoglutarate) 1.9e+04 ± 1000 M^-1 s^-1, concentration(2-Oxoglutarate) 5e-05 to 0.005 M
  4-Methyl-2-oxopentanoate + L-Glutamate => L-Leucine + 2-Oxoglutarate; cofactor Pyridoxal phosphate; recombinant; 45 °C; kcat/Km(4-Methyl-2-oxopentanoate) 3.4e+04 ± 4000 M^-1 s^-1, concentration(Pyridoxal phosphate) 0.00015 M, concentration(L-Glutamate) 5e-05 to 0.005 M, kcat 16 ± 1 s^-1, Km(4-Methyl-2-oxopentanoate) 0.00043 ± 4e-05 M, kcat/Km(L-Glutamate) 3.7e+04 ± 4000 M^-1 s^-1, concentration(4-Methyl-2-oxopentanoate) 0.0001 to 0.01 M, Km(L-Glutamate) 0.00046 ± 5e-05 M
  2-Oxoglutarate + L-Leucine => L-Glutamate + 4-Methyl-2-oxopentanoate; cofactor Pyridoxal phosphate
  L-Glutamate + 4-Methyl-2-oxopentanoate => L-Leucine + 2-Oxoglutarate; cofactor Pyridoxal phosphate
  2-Oxoglutarate + L-Leucine => 4-Methyl-2-oxopentanoate + L-Glutamate; cofactor Pyridoxal phosphate
  4-Methyl-2-oxopentanoate + L-Glutamate => L-Leucine + 2-Oxoglutarate; cofactor Pyridoxal phosphate